MNXR172452: reaction in the MetaNetX namespace

Reaction: CYP83B1 + tryptamine = Enzyme-ligand complex
Not balanced or not checked.
Compounds:
- CYP83B1 (MNXM1099920; sabiorkM:30480)
- tryptamine (MNXM806; chebi:57887), C10H13N2, charge 1, SMILES [NH3+]CCC1=CNC2=CC=CC=C12
- Enzyme-ligand complex (MNXM162296; sabiorkM:29030)

The same reaction in each source database:
- SABIO-RK 14612: Tryptamine + CYP83B1 = Enzyme-ligand complex
